A KEGG ortholog group

The ortholog described above: pyocin-S2 immunity protein
KEGG ortholog K29182
Symbol: imm2
